Curated chemical-gene interactions, Comparative Toxicogenomics Database
Organism: Rattus norvegicus

The compound results in increased activity of protein:
- Cat (PMID 20074268)

The compound affects the expression of protein:
- Gstt1 (PMID 9855024)

The compound results in decreased activity of protein:
- Mgst1 (PMID 16125204)

Interactions in context:
- the compound inhibits the reaction [AGT protein results in decreased abundance of NADP] (PMID 38356441)
- the compound inhibits the reaction [AGT protein results in increased activity of CASP3 protein] (PMID 38356441)
- the compound inhibits the reaction [AGT protein results in increased activity of RELA protein] (PMID 38356441)
- the compound inhibits the reaction [AGT protein results in increased expression of AGTR1 protein] (PMID 38356441)
- the compound inhibits the reaction [AGT protein results in increased expression of CYBA mRNA] (PMID 38356441)
- the compound inhibits the reaction [AGT protein results in increased expression of MYH7 mRNA] (PMID 38356441)
- the compound inhibits the reaction [AGT protein results in increased expression of NCF2 mRNA] (PMID 38356441)
- the compound inhibits the reaction [AGT protein results in increased expression of NOS2 mRNA] (PMID 38356441)
- the compound inhibits the reaction [AGT protein results in increased expression of NPPA mRNA] (PMID 38356441)
- the compound inhibits the reaction [AGT protein results in increased expression of NPPB mRNA] (PMID 38356441)
- the compound inhibits the reaction [AGT protein results in increased phosphorylation of MAPK1 protein] (PMID 38356441)
- the compound inhibits the reaction [AGT protein results in increased phosphorylation of MAPK3 protein] (PMID 38356441)
- the compound inhibits the reaction [Carbon Tetrachloride results in increased expression of AKT1 protein] (PMID 35236242)
- the compound inhibits the reaction [Aluminum Chloride results in increased expression of APP protein] (PMID 34944019)
- the compound inhibits the reaction [sodium arsenate results in increased expression of BAX mRNA] (PMID 29854611)
- the compound inhibits the reaction [Carbon Tetrachloride results in increased expression of BCL2 protein] (PMID 35236242)
- the compound inhibits the reaction [sodium arsenate results in decreased expression of BCL2 mRNA] (PMID 29854611)
- the compound inhibits the reaction [Aluminum Chloride results in increased expression of CASP3 protein] (PMID 34944019)
- the compound inhibits the reaction [Carbon Tetrachloride results in decreased expression of CASP3 protein] (PMID 35236242)
- the compound inhibits the reaction [Doxorubicin results in increased expression of CASP3 protein] (PMID 28815802)
- the compound inhibits the reaction [sodium arsenate results in increased activity of CASP3 protein] (PMID 29854611)
- the compound inhibits the reaction [Streptozocin results in increased expression of CASP3 protein] (PMID 34661493)
- the compound promotes the reaction [sinapinic acid inhibits the reaction [Streptozocin results in increased expression of CASP3 protein]] (PMID 34661493)
- sinapinic acid promotes the reaction [the compound inhibits the reaction [Streptozocin results in increased expression of CASP3 protein]] (PMID 34661493)
- the compound inhibits the reaction [Carbon Tetrachloride results in decreased activity of CAT protein] (PMID 35236242)
- the compound inhibits the reaction [chromium hexavalent ion results in decreased activity of CAT protein] (PMID 36108929)
- the compound inhibits the reaction [[Dietary Fats co-treated with Streptozocin] results in decreased activity of CAT protein] (PMID 24877639)
- the compound inhibits the reaction [sodium arsenite results in decreased activity of CAT protein] (PMID 29864931)
- the compound inhibits the reaction [Isoproterenol results in increased activity of CTSD protein] (PMID 21762681)
- the compound inhibits the reaction [[Streptozocin co-treated with Dietary Fats] results in increased expression of FN1 protein] (PMID 24877639)
- the compound inhibits the reaction [phosalone results in increased activity of GAL protein] (PMID 27965107)
- the compound inhibits the reaction [[Dietary Fats co-treated with Streptozocin] results in increased expression of GPT protein] (PMID 24877639)
- the compound inhibits the reaction [sodium arsenite results in increased expression of GPT protein] (PMID 29935397)
- the compound inhibits the reaction [sodium arsenite results in decreased expression of GPX1 mRNA] (PMID 29935397)
- the compound inhibits the reaction [[Dietary Fats co-treated with Streptozocin] results in decreased activity of GSR protein] (PMID 24877639)
- the compound inhibits the reaction [Isoproterenol results in increased activity of GUSB protein] (PMID 21762681)
- the compound inhibits the reaction [sodium arsenate results in increased expression of IFNG mRNA] (PMID 29854611)
- the compound inhibits the reaction [sodium arsenate results in increased expression of IFNG protein] (PMID 29854611)
- the compound inhibits the reaction [Glucose results in increased expression of IL1B protein] (PMID 24877639)
- the compound inhibits the reaction [Isoproterenol results in increased expression of IL1B mRNA] (PMID 21762681)
- the compound inhibits the reaction [phosalone results in increased expression of IL1B protein] (PMID 27965107)
- the compound inhibits the reaction [sodium arsenate results in increased expression of IL1B mRNA] (PMID 29854611)
- the compound inhibits the reaction [sodium arsenite results in increased expression of IL1B protein] (PMID 29455002, 29864931)
- the compound inhibits the reaction [[Streptozocin co-treated with Dietary Fats] results in increased expression of IL1B protein] (PMID 24877639)
- the compound inhibits the reaction [Glucose results in increased expression of IL6 protein] (PMID 24877639)
- the compound inhibits the reaction [Isoproterenol results in increased expression of IL6 mRNA] (PMID 21762681)
- the compound inhibits the reaction [phosalone results in increased expression of IL6 protein] (PMID 27965107)
- the compound inhibits the reaction [[Streptozocin co-treated with Dietary Fats] results in increased expression of IL6 protein] (PMID 24877639)
- the compound inhibits the reaction [phosalone results in increased expression of MAPK14 protein] (PMID 27965107)
- the compound inhibits the reaction [Carbon Tetrachloride results in decreased expression of NFE2L2 protein] (PMID 35236242)
- the compound inhibits the reaction [Doxorubicin results in increased expression of NOS2 protein] (PMID 28815802)
- the compound inhibits the reaction [Rotenone results in increased cleavage of PARP1 protein] (PMID 25247703)
- the compound inhibits the reaction [Rotenone results in increased nitrosation of and results in decreased activity of PDIA2 protein] (PMID 25247703)
- the compound inhibits the reaction [phosalone results in increased expression of RB1 mRNA] (PMID 27965107)
- the compound inhibits the reaction [phosalone results in increased expression of RB1 protein] (PMID 27965107)
- the compound inhibits the reaction [Carbon Tetrachloride results in increased expression of RELA protein] (PMID 35236242)
- the compound inhibits the reaction [Glucose results in increased expression of RELA protein] (PMID 24877639)
- the compound inhibits the reaction [phosalone results in increased expression of RELA protein] (PMID 27965107)
- the compound inhibits the reaction [[Streptozocin co-treated with Dietary Fats] results in increased expression of RELA protein] (PMID 24877639)
- the compound inhibits the reaction [Aluminum Chloride results in decreased expression of SOD1 mRNA] (PMID 34944019)
- the compound inhibits the reaction [Aluminum Chloride results in decreased expression of SOD1 protein] (PMID 34944019)
- the compound inhibits the reaction [sodium arsenite results in decreased expression of SOD2 mRNA] (PMID 29935397)
- the compound inhibits the reaction [phosalone results in decreased activity of TERT protein] (PMID 27965107)
- the compound inhibits the reaction [[Streptozocin co-treated with Dietary Fats] results in increased expression of TGFB1 protein] (PMID 24877639)
- the compound inhibits the reaction [Carbon Tetrachloride results in increased expression of TNF protein] (PMID 35236242)
- the compound inhibits the reaction [chromium hexavalent ion results in increased expression of TNF protein] (PMID 36108929)
- the compound inhibits the reaction [Doxorubicin results in increased expression of TNF protein] (PMID 28815802)
- the compound inhibits the reaction [Glucose results in increased expression of TNF protein] (PMID 24877639)
- the compound inhibits the reaction [Isoproterenol results in increased expression of TNF mRNA] (PMID 21762681)
- the compound inhibits the reaction [phosalone results in increased expression of TNF protein] (PMID 27965107)
- the compound inhibits the reaction [sodium arsenate results in increased expression of TNF mRNA] (PMID 29854611)
- the compound inhibits the reaction [sodium arsenate results in increased expression of TNF protein] (PMID 29854611)
- the compound inhibits the reaction [sodium arsenite results in increased expression of TNF protein] (PMID 29455002, 29864931)
- the compound inhibits the reaction [[Streptozocin co-treated with Dietary Fats] results in increased expression of TNF protein] (PMID 24877639)
- the compound inhibits the reaction [Isoproterenol results in increased expression of TNNT2 protein] (PMID 21762681)
- the compound inhibits the reaction [phosalone results in increased expression of TP53 mRNA] (PMID 27965107)
- the compound inhibits the reaction [phosalone results in increased expression of TP53 protein] (PMID 27965107)
- the compound inhibits the reaction [Carbon Tetrachloride results in increased expression of VEGFA protein] (PMID 35236242)

Effects on cell and tissue processes:
- the compound inhibits the reaction [sodium arsenate results in increased apoptotic chromosome condensation], in Hippocampus (PMID 29854611)
- the compound inhibits the reaction [sodium arsenite results in increased apoptotic chromosome condensation], in Liver (PMID 29935397)
- the compound inhibits the reaction [sodium arsenite results in increased apoptotic chromosome condensation], in Testis, Seminiferous Tubules (PMID 29864931)
- the compound results in increased apoptotic chromosome condensation, in Heart (PMID 36272503)
- the compound inhibits the reaction [AGT protein results in increased apoptotic process], in Embryo, Mammalian, Myocytes, Cardiac, Cell Line (PMID 38356441)
- the compound inhibits the reaction [phosalone results in increased apoptotic process], in Embryo, Mammalian, Fibroblasts, Cells, Cultured (PMID 27965107)
- the compound inhibits the reaction [sodium arsenite results in increased arsenite transport], in Testis (PMID 29864931)
- the compound inhibits the reaction [[sodium arsenite results in increased arsenite transport] which results in increased import of Arsenic], in Testis (PMID 29864931)
- the compound inhibits the reaction [sodium arsenate affects axon extension], in Hippocampus (PMID 29854611)
- the compound inhibits the reaction [phosalone results in increased cell death], in Embryo, Mammalian, Fibroblasts, Cells, Cultured (PMID 27965107)
- the compound inhibits the reaction [phosalone results in decreased cell population proliferation], in Embryo, Mammalian, Fibroblasts, Cells, Cultured (PMID 27965107)
- the compound results in increased cell population proliferation, in Kidney Glomerulus (PMID 36272503)
- the compound results in increased cell population proliferation, in Heart, Pericardium (PMID 36272503)
- [the compound binds to Nitric Oxide] which results in increased cellular detoxification of nitrogen compound, in PC12 Cells (PMID 25247703)
- the compound inhibits the reaction [chromium hexavalent ion results in decreased cellular respiration], in Kidney, Mitochondria (PMID 36108929)
- the compound inhibits the reaction [sodium arsenate results in increased cellular response to DNA damage stimulus], in Hippocampus, Neurons (PMID 29854611)
- the compound inhibits the reaction [sodium arsenite results in increased creatine kinase activity], in Serum (PMID 29935397)
- the compound inhibits the reaction [[chromium hexavalent ion affects creatinine metabolic process] which results in increased abundance of Creatinine], in Serum (PMID 36108929)
- the compound inhibits the reaction [[Streptozocin affects creatinine metabolic process] which results in increased abundance of Creatinine], in Serum (PMID 34661493)
- [sinapinic acid co-treated with the compound] inhibits the reaction [[Streptozocin affects creatinine metabolic process] which results in increased abundance of Creatinine], in Serum (PMID 34661493)
- the compound promotes the reaction [Gallic Acid results in decreased cytochrome-c oxidase activity], in Kidney, Mitochondria (PMID 36272503)
- the compound results in decreased cytochrome-c oxidase activity, in Kidney, Mitochondria (PMID 36272503)
- Gallic Acid promotes the reaction [the compound results in decreased cytochrome-c oxidase activity], in Kidney, Mitochondria (PMID 36272503)
- the compound inhibits the reaction [[Streptozocin results in increased DNA modification] which results in increased abundance of 8-Hydroxy-2'-Deoxyguanosine], in Kidney (PMID 34661493)
- the compound promotes the reaction [sinapinic acid inhibits the reaction [[Streptozocin results in increased DNA modification] which results in increased abundance of 8-Hydroxy-2'-Deoxyguanosine]], in Kidney (PMID 34661493)
- sinapinic acid promotes the reaction [the compound inhibits the reaction [[Streptozocin results in increased DNA modification] which results in increased abundance of 8-Hydroxy-2'-Deoxyguanosine]], in Kidney (PMID 34661493)
- the compound inhibits the reaction [[Dietary Fats co-treated with Streptozocin] results in decreased glutathione biosynthetic process], in Kidney (PMID 24877639)
- the compound inhibits the reaction [sodium arsenite results in decreased glutathione biosynthetic process], in Liver (PMID 29935397)
- the compound inhibits the reaction [sodium arsenite results in decreased glutathione biosynthetic process], in Kidney (PMID 29935397)
- the compound inhibits the reaction [sodium arsenite results in decreased glutathione biosynthetic process], in Brain (PMID 29455002)
- the compound inhibits the reaction [sodium arsenite results in decreased glutathione biosynthetic process], in Testis (PMID 29864931)
- the compound inhibits the reaction [[Carbon Tetrachloride affects glutathione metabolic process] which results in decreased abundance of Glutathione], in Testis (PMID 35236242)
- the compound inhibits the reaction [[Streptozocin affects glutathione metabolic process] which results in decreased abundance of Glutathione], in Kidney (PMID 34661493)
- [sinapinic acid co-treated with the compound] inhibits the reaction [[Streptozocin affects glutathione metabolic process] which results in decreased abundance of Glutathione], in Kidney (PMID 34661493)
- the compound inhibits the reaction [Arsenic Trioxide results in increased glutathione peroxidase activity], in Heart (PMID 28474970)
- the compound inhibits the reaction [[Dietary Fats co-treated with Streptozocin] results in decreased glutathione peroxidase activity], in Kidney (PMID 24877639)
- the compound inhibits the reaction [sodium arsenite results in decreased glutathione peroxidase activity], in Brain (PMID 29455002)
- the compound inhibits the reaction [sodium arsenite results in decreased glutathione peroxidase activity], in Testis (PMID 29864931)
- the compound inhibits the reaction [sodium arsenite results in increased leukocyte migration involved in inflammatory response], in Liver (PMID 29935397)
- the compound inhibits the reaction [sodium arsenite results in increased leukocyte migration involved in inflammatory response], in Kidney (PMID 29935397)
- the compound results in increased leukocyte migration involved in inflammatory response, in Heart (PMID 36272503)
- the compound results in increased leukocyte migration involved in inflammatory response, in Lung (PMID 36272503)
- the compound inhibits the reaction [Arsenic Trioxide results in increased lipid catabolic process], in Heart (PMID 28474970)
- the compound inhibits the reaction [phosalone results in increased lipid catabolic process], in Embryo, Mammalian, Fibroblasts, Cells, Cultured (PMID 27965107)
- the compound inhibits the reaction [sodium arsenite results in increased lipid catabolic process], in Liver (PMID 29935397)
- the compound inhibits the reaction [sodium arsenite results in increased lipid catabolic process], in Kidney (PMID 29935397)
- the compound inhibits the reaction [sodium arsenite results in increased lipid catabolic process], in Brain (PMID 29455002)
- the compound inhibits the reaction [sodium arsenite results in increased lipid catabolic process], in Testis (PMID 29864931)
- the compound inhibits the reaction [[Carbon Tetrachloride affects lipid oxidation] which results in increased abundance of Malondialdehyde], in Testis (PMID 35236242)
- the compound inhibits the reaction [[chromium hexavalent ion affects lipid oxidation] which results in increased abundance of Malondialdehyde], in Kidney (PMID 36108929)
- the compound inhibits the reaction [[chromium hexavalent ion affects lipid oxidation] which results in increased abundance of Malondialdehyde], in Kidney, Mitochondria (PMID 36108929)
- the compound inhibits the reaction [Doxorubicin results in increased lipid oxidation], in Prosencephalon (PMID 28815802)
- the compound inhibits the reaction [[Doxorubicin results in increased lipid oxidation] which results in increased abundance of Malondialdehyde], in Prosencephalon (PMID 28815802)
- the compound inhibits the reaction [[Streptozocin results in increased lipid oxidation] which results in increased abundance of Malondialdehyde], in Kidney (PMID 34661493)
- [sinapinic acid co-treated with the compound] inhibits the reaction [[Streptozocin results in increased lipid oxidation] which results in increased abundance of Malondialdehyde], in Kidney (PMID 34661493)
- the compound inhibits the reaction [sodium arsenite results in decreased long-term memory] (PMID 29455002)
- the compound inhibits the reaction [chromium hexavalent ion results in decreased mitochondrion organization], in Kidney Tubules, Epithelial Cells, Mitochondria (PMID 36108929)
- the compound inhibits the reaction [sodium arsenite results in decreased motor behavior] (PMID 29455002)
- the compound inhibits the reaction [chromium hexavalent ion results in decreased NADH dehydrogenase (ubiquinone) activity], in Kidney, Mitochondria (PMID 36108929)
- the compound inhibits the reaction [chromium hexavalent ion results in increased necrotic cell death], in Kidney (PMID 36108929)
- the compound inhibits the reaction [sodium arsenite results in increased necrotic cell death], in Kidney (PMID 29935397)
- the compound results in increased necrotic cell death, in Kidney Tubules (PMID 36272503)
- the compound results in increased necrotic cell death, in Heart (PMID 36272503)
- the compound inhibits the reaction [Aluminum Chloride results in increased negative regulation of glutathione biosynthetic process], in Serum (PMID 34944019)
- the compound inhibits the reaction [Arsenic Trioxide results in increased negative regulation of mitochondrial membrane potential], in Mitochondria, Liver (PMID 26628001)
- the compound inhibits the reaction [phosalone results in increased negative regulation of mitotic cell cycle], in Embryo, Mammalian, Fibroblasts, Cells, Cultured (PMID 27965107)
- the compound results in increased negative regulation of reactive oxygen species biosynthetic process, in Mitochondria, Liver (PMID 26628001)
- the compound inhibits the reaction [Doxorubicin results in increased neurotransmitter metabolic process], in Prosencephalon (PMID 28815802)
- the compound inhibits the reaction [[Doxorubicin results in increased neurotransmitter metabolic process] which results in decreased abundance of Dopamine], in Prosencephalon (PMID 28815802)
- the compound inhibits the reaction [[Doxorubicin results in increased neurotransmitter metabolic process] which results in decreased abundance of Norepinephrine], in Prosencephalon (PMID 28815802)
- the compound inhibits the reaction [[Doxorubicin results in increased neurotransmitter metabolic process] which results in decreased abundance of Serotonin], in Prosencephalon (PMID 28815802)
- the compound inhibits the reaction [sodium arsenite results in increased nitric oxide biosynthetic process], in Liver (PMID 29935397)
- the compound inhibits the reaction [sodium arsenite results in increased nitric oxide biosynthetic process], in Kidney (PMID 29935397)
- the compound inhibits the reaction [sodium arsenite results in increased nitric oxide biosynthetic process], in Brain (PMID 29455002)
- the compound inhibits the reaction [sodium arsenite results in increased nitric oxide biosynthetic process], in Testis (PMID 29864931)
- the compound inhibits the reaction [Rotenone results in increased positive regulation of apoptotic process], in PC12 Cells (PMID 25247703)
- the compound inhibits the reaction [AGT protein results in increased positive regulation of cell size], in Embryo, Mammalian, Myocytes, Cardiac, Cell Line (PMID 38356441)
- the compound inhibits the reaction [Rotenone promotes the reaction [SNCAIP protein results in increased positive regulation of inclusion body assembly]], in PC12 Cells (PMID 25247703)
- the compound inhibits the reaction [Rotenone promotes the reaction [SNCA protein results in increased positive regulation of inclusion body assembly]], in PC12 Cells (PMID 25247703)
- the compound inhibits the reaction [Rotenone results in increased positive regulation of inclusion body assembly], in PC12 Cells (PMID 25247703)
- the compound inhibits the reaction [Aluminum Chloride results in increased positive regulation of lipid catabolic process], in Brain, Entorhinal Cortex (PMID 34944019)
- the compound inhibits the reaction [Rotenone results in increased positive regulation of nitric oxide biosynthetic process], in PC12 Cells (PMID 25247703)
- the compound inhibits the reaction [Rotenone results in increased positive regulation of peptidyl-cysteine S-nitrosylation], in PC12 Cells (PMID 25247703)
- the compound inhibits the reaction [[Rotenone results in increased positive regulation of peptidyl-cysteine S-nitrosylation] which results in increased nitrosation of PDIA2 protein], in PC12 Cells (PMID 25247703)
- the compound inhibits the reaction [Arsenic Trioxide results in increased positive regulation of reactive oxygen species biosynthetic process], in Mitochondria, Liver (PMID 26628001)
- the compound inhibits the reaction [Rotenone results in increased positive regulation of reactive oxygen species biosynthetic process], in PC12 Cells (PMID 25247703)
- the compound inhibits the reaction [Rotenone results in increased positive regulation of ubiquitin-dependent protein catabolic process], in PC12 Cells (PMID 25247703)
- the compound inhibits the reaction [sodium arsenite results in increased protein oxidation], in Brain (PMID 29455002)
- the compound results in decreased proton-transporting ATPase activity, rotational mechanism, in Brain, Mitochondria (PMID 10882397)
- the compound inhibits the reaction [phosalone results in increased reactive oxygen species biosynthetic process], in Embryo, Mammalian, Fibroblasts, Cells, Cultured (PMID 27965107)
- the compound inhibits the reaction [sodium arsenate results in increased reactive oxygen species biosynthetic process], in Hippocampus (PMID 29854611)
- the compound inhibits the reaction [[AGT protein results in increased reactive oxygen species metabolic process] which results in increased abundance of Reactive Oxygen Species], in Embryo, Mammalian, Myocytes, Cardiac, Cell Line (PMID 38356441)
- the compound inhibits the reaction [[chromium hexavalent ion affects reactive oxygen species metabolic process] which results in increased abundance of Reactive Oxygen Species], in Kidney (PMID 36108929)
- the compound inhibits the reaction [sodium arsenate affects regulation of mitochondrial membrane potential], in Hippocampus (PMID 29854611)
- the compound inhibits the reaction [AGT protein results in increased stress fiber assembly], in Embryo, Mammalian, Myocytes, Cardiac, Cell Line (PMID 38356441)
- [the compound co-treated with Gallic Acid] results in decreased succinate dehydrogenase (ubiquinone) activity, in Kidney, Mitochondria (PMID 36272503)
- the compound inhibits the reaction [chromium hexavalent ion results in decreased succinate dehydrogenase (ubiquinone) activity], in Kidney, Mitochondria (PMID 36108929)
- the compound results in decreased succinate dehydrogenase (ubiquinone) activity, in Kidney, Mitochondria (PMID 36272503)
- the compound inhibits the reaction [AGT protein results in decreased superoxide dismutase activity], in Embryo, Mammalian, Myocytes, Cardiac, Cell Line (PMID 38356441)
- the compound inhibits the reaction [chromium hexavalent ion results in decreased superoxide dismutase activity], in Kidney (PMID 36108929)
- the compound inhibits the reaction [[Dietary Fats co-treated with Streptozocin] results in decreased superoxide dismutase activity], in Kidney (PMID 24877639)
- the compound inhibits the reaction [sodium arsenite results in decreased superoxide dismutase activity], in Testis (PMID 29864931)
- the compound inhibits the reaction [sodium arsenite results in decreased testosterone secretion], in Serum (PMID 29864931)
- the compound results in decreased ubiquinol-cytochrome-c reductase activity, in Kidney, Mitochondria (PMID 36272503)
- [Gallic Acid co-treated with the compound] results in decreased ubiquinol-cytochrome-c reductase activity, in Kidney, Mitochondria (PMID 36272503)
- [the compound co-treated with sinapinic acid] inhibits the reaction [[Streptozocin affects urea metabolic process] which results in increased abundance of Urea], in Serum (PMID 34661493)
- the compound inhibits the reaction [[Streptozocin affects urea metabolic process] which results in increased abundance of Urea], in Serum (PMID 34661493)

Compound: Ellagic Acid (MeSH D004610)
